mineralocorticoid biosynthesis

Source: MetaCyc pathway diagram

Processes:
1. progesterone + NADPH + O2 + H+ => 11-deoxycorticosterone + NADP+ + H2O
   catalysed by: CYP21A2 [membrane]
2. 2 a reduced adrenodoxin + 2 H+ + 11-deoxycorticosterone + O2 => 2 an oxidized adrenodoxin + corticosterone + H2O
   catalysed by: steroid 11β-hydroxylase [membrane]; ALDOS [membrane]
3. 2 a reduced adrenodoxin + corticosterone + O2 + 2 H+ => H2O + 2 an oxidized adrenodoxin + 18-hydroxycorticosterone
   catalysed by: ALDOS [membrane]
4. 18-hydroxycorticosterone + O2 + 2 H+ + 2 a reduced adrenodoxin => aldosterone + 2 H2O + 2 an oxidized adrenodoxin
   catalysed by: ALDOS [membrane]

Identifier: PWY66-382
